Compound: 2,6-Dichlorobiphenyl
KEGG compound C14355
Also called: PCB 10

[Properties]
* Formula: C12H8Cl2
* Exact mass: 222.0003
* Mol weight: 223.0979

[Cross-references]
* CAS: 33146-45-1
* PubChem: 17395355
* ChEBI: 34249
* PDB-CCD: DC5[PDBj]
* NIKKAJI: J88.845A
